Drug: Filgotinib maleate (JAN/USAN)
KEGG drug D11106
Also called: Jyseleca (TN)

[Properties]
Formula: C21H23N5O3S. C4H4O4
Exact mass: 541.1631
Mol weight: 541.5762

[Efficacy]
Anti-inflammatory, Janus kinase (JAK) inhibitor

[Targets]
JAK1
JAK2
JAK3
TYK2

[Pathways of the targets]
JAK-STAT signaling pathway (hsa04630)
Th1 and Th2 cell differentiation (hsa04658)
Th17 cell differentiation (hsa04659)

[Metabolism]
Enzyme: CES1, CES2

[Class]
Anti-inflammatory
DG01985  Disease modifying anti-rheumatic drug (DMARD)
DG02020  JAK inhibitor
Metabolizing enzyme substrate
DG02970  CES substrate
DG03241  CES1 substrate
DG03192  CES2 substrate

[Classification]
Anatomical Therapeutic Chemical (ATC) classification > L ANTINEOPLASTIC AND IMMUNOMODULATING AGENTS > L04 IMMUNOSUPPRESSANTS > L04A IMMUNOSUPPRESSANTS > L04AF Janus-associated kinase (JAK) inhibitors > L04AF04 Filgotinib
Therapeutic category of drugs in Japan > 3  Agents affecting metabolism > 39  Other agents affecting metabolism > 399  Miscellaneous > 3999  Others
Drug groups > Anti-inflammatory > DG01985  Disease modifying anti-rheumatic drug (DMARD) > DG02020  JAK inhibitor > DG01991  Filgotinib
Drug groups > Metabolizing enzyme substrate > DG02970  CES substrate > DG03241  CES1 substrate > DG01991  Filgotinib
Drug groups > Metabolizing enzyme substrate > DG02970  CES substrate > DG03192  CES2 substrate > DG01991  Filgotinib
Drug classes > Immunological agent > DG02020  JAK inhibitor
Drug classes > Antirheumatic agent > DG01985  Disease modifying anti-rheumatic drug (DMARD)
Target-based classification of drugs > Protein kinases > Non-receptor tyrosine kinases > JAK family > JAK1
Target-based classification of drugs > Protein kinases > Non-receptor tyrosine kinases > JAK family > JAK2
Target-based classification of drugs > Protein kinases > Non-receptor tyrosine kinases > JAK family > JAK3
Target-based classification of drugs > Protein kinases > Non-receptor tyrosine kinases > JAK family > TYK2
New drug approvals in Europe [br08329.html] > European public assessment reports (EPAR) authorised medicine
New drug approvals in Japan [br08318.html] > Drugs with new active ingredients
New drug approvals in the USA, Europe and Japan [br08328.html] > Approval dates by FDA, EMA and PMDA
Drug metabolizing enzymes and transporters [br08309.html] > Drug metabolizing enzymes

[Comment]
Treatment of inflammatory conditions and autoimmune diseases
Therapeutic category: 3999
ATC code: L04AF04
Chemical structure group: DG01991
Product (DG01991): D11106<JP>

[Cross-references]
CAS: 1802998-75-9
PubChem: 376219030
